OPN1MW (Homo sapiens): relations recorded in Comparative Toxicogenomics Database

OPN1MW is affected by Lactic Acid [PMID 30851411]; folic acid [PMID 21867686]; valproic acid [PMID 29154799].